Biological network capturing the immune response and the metabolism of glycosaminoglycan and sphingolipid revealed from Ingenuity Pathway Analysis® (IPA®)
Systems toxicology approaches enable mechanistic comparison of spontaneous and cigarette smoke-related lung tumor development in the A/J mouse model. Karsta Luettich, et al. Interdiscip Toxicol. 2014 Jun;7(2):73-84. PMC4427718, Figure 3

A biological network capturing the immune response and the metabolism of glycosaminoglycan and sphingolipid revealed from Ingenuity Pathway Analysis® (IPA®). Molecules in the network represent the genes that were expressed in a different manner in tumor compared to surrounding non-tumorous parenchyma tissues following MS-300 exposure (significant interaction analysis). Blue and red indicate significantly decreased and increased fold change, respectively, of the gene expression affected by cigarette smoke in the tumors as compared to the parenchyma and sham controls. Color intensity qualitatively represents the degree of fold change. Straight and dashed lines specify direct and indirect interaction, respectively.

Candidate Homo sapiens genes, from OCR of the figure and alias matching: CD27, LITAF, LRRC26, RPL18, GALNS, FUCA1, PMM2, ACR, GNPTAB, BATF, TNXB, HEXA, APP, ARHGAP21, TNR, TNC, TNN, GNS, IL4
